Organism: Rattus norvegicus
Source: CORUM 5.0

Subunits:
Apc
Axin1
Ctnnb1
Gsk3b
Macf1

Complex: Axin-Apc-Catnb-Gsk3b-Macf1 complex